Reaction: GDP (MNXM1103285) + oxidized factor 420-8 (MNXM1370417) + H(+) (MNXM1) + phosphate (MNXM9) = GTP (MNXM1103553) + oxidized factor 420-7 (MNXM1370415) + L-glutamate (MNXM741173)
Mass and charge balanced.
Compounds:
- GDP (MNXM1103285; chebi:58189), C10H12N5O11P2, charge -3, SMILES NC1=NC2=C(N=CN2[C@@H]2O[C@H](COP(=O)([O-])OP(=O)([O-])[O-])[C@@H](O)[C@H]2O)C(=O)N1
- oxidized factor 420-8 (MNXM1370417; metacycM:CPD-19650), C59H67N11O36P, charge -11, SMILES C[C@H](OP(=O)([O-])OC[C@@H](O)[C@@H](O)[C@@H](O)CN1C2=CC(O)=CC=C2C=C2C(=O)[N-]C(=O)N=C21)C(=O)N[C@@H](CCC(=O)N[C@@H](CCC(=O)N[C@@H](CCC(=O)N[C@@H](CCC(=O)N[C@@H](CCC(=O)N[C@@H](CCC(=O)N[C@@H](CCC(=O)N[C@@H](CCC(=O)[O-])C(=O)[O-])C(=O)[O-])C(=O)[O-])C(=O)[O-])C(=O)[O-])C(=O)[O-])C(=O)[O-])C(=O)[O-]
- H(+) (MNXM1; mnx:PROTON), H, charge 1, SMILES [H+]
- phosphate (MNXM9; chebi:43474), HO4P, charge -2, SMILES [H]OP(=O)([O-])[O-]
- GTP (MNXM1103553; chebi:37565), C10H12N5O14P3, charge -4, SMILES NC1=NC2=C(N=CN2[C@@H]2O[C@H](COP(=O)([O-])OP(=O)([O-])OP(=O)([O-])[O-])[C@@H](O)[C@H]2O)C(=O)N1
- oxidized factor 420-7 (MNXM1370415; metacycM:CPD-19651), C54H61N10O33P, charge -10, SMILES C[C@H](OP(=O)([O-])OC[C@@H](O)[C@@H](O)[C@@H](O)CN1C2=CC(O)=CC=C2C=C2C(=O)[N-]C(=O)N=C21)C(=O)N[C@@H](CCC(=O)N[C@@H](CCC(=O)N[C@@H](CCC(=O)N[C@@H](CCC(=O)N[C@@H](CCC(=O)N[C@@H](CCC(=O)N[C@@H](CCC(=O)[O-])C(=O)[O-])C(=O)[O-])C(=O)[O-])C(=O)[O-])C(=O)[O-])C(=O)[O-])C(=O)[O-]
- L-glutamate (MNXM741173; chebi:29985), C5H8NO4, charge -1, SMILES [NH3+][C@@H](CCC(=O)[O-])C(=O)[O-]

The same reaction in each source database:
- MetaCyc: oxidized factor 420-7 + L-glutamate + GTP => oxidized factor 420-8 + GDP + phosphate + H+

Names: coenzyme F420-1:gamma-L-glutamate ligase
EC numbers: 6.3.2.34 (coenzyme F420-1:gamma-L-glutamate ligase)
Source identifiers: MetaCyc RXN-20715
MetaNetX MNXR165038
